Regulon: MRR1 regulon
Species: Candida auris B8441
Database: YEASTRACT+
Systematic name: B9J08_004061
Targets: 10 genes: 0 with DNA binding evidence, 10 with expression evidence, 0 with both
Sign: positive means that the factor raises the gene's expression

RT-PCR - wt vs TF mutant (indirect evidence; PMID 35343781). Strain IV.1. Condition: YEPD, 37.C  for 2 to 3 h. Genes positively regulated (1):
MDR1

RT-qPCR - TF overexpression (indirect evidence; PMID 35343781). Strain IV.1 MRR1N647T. Condition: Grown in YPD at 37°C to 1.5 x 10^7 cells/mL. Genes positively regulated (1):
MDR1

RNA-seq analysis - WT vs TF Deletion (indirect evidence; PMID 35473297). Strain B11221. Condition: Overnight cultures were sequentially diluted (OD600 0.1 then 1.0) in 5 mL pre-warmed YPD and incubated in a roller drum at 37 °C for two rounds of 5–6 doublings (approximately 6 h for each), followed by treatment with 25 µg/mL benomyl (BEN) for 15 min. Transcription factor gene deletion. Genes positively regulated (2):
MSN4, MDR1

RNA-seq analysis - WT vs TF Deletion (indirect evidence; PMID 35473297). Strain B11221. Condition: Overnight cultures were sequentially diluted (OD600 0.1 then 1.0) in 5 mL pre-warmed YPD and incubated in a roller drum at 37 °C for two rounds of 5–6 doublings (approximately 6 h for each). Transcription factor gene deletion. Genes negatively regulated (4):
RPN4, HSP60, HSP104, HSP78

RNA-seq - wt vs TF mutant (indirect evidence; PMID 35473297). Strain B11221. Condition: YPD growth during 6h, 37.C. Genes negatively regulated (3):
B9J08_003732, MDR1, B9J08_000656

RT-PCR - wt vs TF mutant (indirect evidence; PMID 35473297). Strain B11221. Condition: YPD growth, 37.C. Genes negatively regulated (2):
MDR1, B9J08_000656

RNA-seq analysis - WT vs TF Deletion (indirect evidence; PMID 35473297). Strain B11221. Condition: Overnight cultures were sequentially diluted (OD600 0.1 then 1.0) in 5 mL pre-warmed YPD and incubated in a roller drum at 37 °C for two rounds of 5–6 doublings (approximately 6 h for each). Transcription factor gene deletion. Genes positively regulated (1):
MDR1

RNA-seq analysis - WT vs TF Deletion (indirect evidence; PMID 35473297). Strain B11221. Condition: Overnight cultures were sequentially diluted (OD600 0.1 then 1.0) in 5 mL pre-warmed YPD and incubated in a roller drum at 37 °C for two rounds of 5–6 doublings (approximately 6 h for each), followed by treatment with 5 mM methylglyoxal (MG) for 15 min. Transcription factor gene deletion. Genes positively regulated (1):
MDR1

RT-qPCR - TF deletion (indirect evidence; PMID 35473297). Strain B11221. Condition: Grown in YPD at 37°C to exponential phase. Genes positively regulated (2):
MDR1, B9J08_000656

RT-qPCR - TF deletion (indirect evidence; PMID 35473297). Strain B11221. Condition: Grown in YPD at 37°C to exponential phase , treated with methylglyoxal 5mM for 15 min. Genes positively regulated (2):
MDR1, B9J08_000656

RT-qPCR - TF deletion (indirect evidence; PMID 35473297). Strain B11221. Condition: Grown in YPD at 37°C to exponential phase , treated with benomyl 25 ug/mL for 30 min. Genes positively regulated (2):
MDR1, B9J08_000656

RNA-seq analysis - WT vs TF Deletion (indirect evidence; PMID 35473297). Strain B11221. Condition: Overnight cultures were sequentially diluted (OD600 0.1 then 1.0) in 5 mL pre-warmed YPD and incubated in a roller drum at 37 °C for two rounds of 5–6 doublings (approximately 6 h for each), followed by treatment with 25 µg/mL benomyl (BEN) for 15 min. Transcription factor gene deletion. Genes negatively regulated (1):
RAD52

RNA-seq - wt vs TF mutant (indirect evidence; PMID 35473297). Strain B11221. Condition: YPD growth during 6h, 37.C. Genes positively regulated (1):
B9J08_000834

RT-qPCR - TF overexpression (indirect evidence; PMID 38206035). Strain JLY0051. Condition: Grown in YPD at 30°C to 1.5 x 10^7 cells/mL. Genes positively regulated (1):
MDR1
